Reaction: S-adenosyl-L-homocysteine + menaquinone-7 = S-adenosyl-L-methionine + 2 Demethylmenaquinone 7
Not balanced or not checked.

The same reaction in each source database:
- BiGG: S-Adenosyl-L-homocysteine + H+ + Menaquinone 7 C46H64O2 = S-Adenosyl-L-methionine + 2 Demethylmenaquinone 7 C45H62O2

Names: 11,4-dihydroxy-2-naphthoate octaprenyltransferase

Source identifiers: BiGG MQNS
MetaNetX MNXR159717
